# 3-dehydro-L-gulonate-6-phosphate decarboxylase
EC 4.1.1.85
Class: Lyases > Carbon-carbon lyases > Carboxy-lyases
Systematic name: 3-dehydro-L-gulonate-6-phosphate carboxy-lyase (L-xylulose-5-phosphate-forming)
Also called: 3-keto-L-gulonate 6-phosphate decarboxylase; UlaD; SgaH; SgbH; KGPDC; 3-dehydro-L-gulonate-6-phosphate carboxy-lyase

## Reaction
  3-dehydro-L-gulonate 6-phosphate + H+ = L-xylulose 5-phosphate + CO2

## Reactions in KEGG
  3-Dehydro-L-gulonate 6-phosphate + H+ <=> L-Xylulose 5-phosphate + CO2 (R07125)

## Substrates
  3-dehydro-L-gulonate 6-phosphate; H+

## Products
  L-xylulose 5-phosphate; CO2

## Pathways
  Pentose and glucuronate interconversions (map00040)
  Ascorbate and aldarate metabolism (map00053)
  Metabolic pathways (map01100)
  Microbial metabolism in diverse environments (map01120)

## Comment
  Requires Mg2+. Along with EC 5.1.3.22, L-ribulose-5-phosphate 3-epimerase, this enzyme is involved in a pathway for the utilization of L-ascorbate by Escherichia coli.

## Orthologs
  3-dehydro-L-gulonate-6-phosphate decarboxylase (ulaD, sgaH, K03078): E. coli sgbH, ulaD

## History
  EC 4.1.1.85 created 2005

## References
  Yew WS and Gerlt JA. Utilization of L-ascorbate by Escherichia coli K-12: assignments of functions to products of the yjf-sga and yia-sgb operons. J Bacteriol 184:302-6 (2002) PMID:11741871
  Wise E et al. Homologous (beta/alpha)8-barrel enzymes that catalyze unrelated reactions: orotidine 5'-monophosphate decarboxylase and 3-keto-L-gulonate 6-phosphate decarboxylase. Biochemistry 41:3861-9 (2002) PMID:11900527
